One subsystem of Gautam2020-Metabolic network of Thermotoga sp. Strain RQ7 (BioModels BIOMD0000001092), a genome-scale metabolic model of Thermotoga sp. RQ7: 5 reactions and 8 genes.
The model assigns no subsystems; reactions are grouped by the KEGG pathway of their KEGG reaction, so a group may be only a fragment of its pathway.

1. UTP-glucose-1-phosphate uridylyltransferase (irreversible)/glucose-1-phosphate thymidylyltransferase, EC 2.7.7.9, 2.7.7.64
   D-Glucose 1-phosphate + H + UTP <-> Diphosphate + UDPglucose  (cytosol)
   Genes: TRQ7_RS00325

2. UDPglucose 4-epimerase, EC 5.1.3.2
   UDPglucose <-> UDPgalactose  (cytosol)
   Genes: TRQ7_RS02245

3. Galactose 1 phosphate uridylyltransferase, EC 2.7.7.10, 2.7.7.64
   Alpha-D-Galactose 1-phosphate + H + UTP <-> Diphosphate + UDPgalactose  (cytosol)
   Genes: TRQ7_RS00155 or TRQ7_RS08250

4. Galactokinase, EC 2.7.1.6
   ATP + D-Galactose -> ADP + Alpha-D-Galactose 1-phosphate + H  (cytosol)
   Genes: TRQ7_RS08255

5. Sucrose hydrolyzing enzyme, EC 3.2.1.26, 3.2.1.10, 2.4.1.9, 2.4.1.10, 3.2.1.48, 3.2.1.20, 2.4.1.4
   H2O + Sucrose -> D-Fructose + D_Glucose  (cytosol)
   Genes: TRQ7_RS06755 or TRQ7_RS00885 or TRQ7_RS08830

Subsystem: Galactose metabolism